Sulfamethoxazole Predicted Metabolism Pathway (SMP0174827, PW176509)

Organism: Homo sapiens
Category: Metabolic

Description
Metabolites of Sulfamethoxazole are predicted with biotransformer.

Proteins
Cytochrome P450 3A4 (CYP3A4, P08684)

Compounds and other labels in the diagram
Liver; Sulfamethoxazole

References
PMID 35536252, PMID 11181494, PMID 3460094, PMID 3267210